# EBV EBNA3A/3B/3C to RBP-Jk-mediated transcription
KEGG network element N00226, Homo sapiens
Type: Pathogen

Definition:
(EBNA3A,EBNA3B,EBNA3C) -| RBPJ => LMP1

Steps:
1. (EBNA3A,EBNA3B,EBNA3C) (EBNA3, EBNA4, EBNA6) inhibits RBPJ.
2. RBPJ induces expression of LMP1.

Perturbants:
- K21855 (EBNA3A)  EBNA3; EBV nuclear antigen 3
- K21856 (EBNA3B)  EBNA4; EBV nuclear antigen 4
- K19458 (EBNA3C)  EBNA6; EBV nuclear antigen 6
- K19459 (LMP1)  LMP1; EBV latent membrane protein 1

Genes:
- RBPJ; recombination signal binding protein for immunoglobulin kappa J region (GeneID 3516)

Network maps:
- Epstein-Barr virus (EBV) (nt06165)

Pathways:
- Epstein-Barr virus infection (hsa05169)

Diseases:
- Burkitt lymphoma (H00008)
- Hodgkin lymphoma (H00007)
- Nasopharyngeal cancer (H00054)

References:
- Saha A and Robertson ES. Epstein-Barr virus-associated B-cell lymphomas: pathogenesis and clinical outcomes. Clin Cancer Res 17:3056-63 (2011) doi:10.1158/1078-0432.CCR-10-2578
- Maruo S et al. Epstein-Barr virus nuclear protein 3A domains essential for growth of lymphoblasts: transcriptional regulation through RBP-Jkappa/CBF1 is critical. J Virol 79:10171-9 (2005) doi:10.1128/JVI.79.16.10171-10179.2005
- Young LS and Rickinson AB. Epstein-Barr virus: 40 years on. Nat Rev Cancer 4:757-68 (2004) doi:10.1038/nrc1452
- Ghosh Roy S et al. Epigenetic Impact on EBV Associated B-Cell Lymphomagenesis. Biomolecules 6:46 (2016) doi:10.3390/biom6040046
